MNXR193728: reaction in the MetaNetX namespace

Reaction: S-adenosyl-L-homocysteine + (24E)-24-ethylidenelophenol + H(+) = S-adenosyl-L-methionine + 24-methylidenelophenol
Mass and charge balanced.
Compounds:
- S-adenosyl-L-homocysteine (MNXM1102167; chebi:57856), C14H20N6O5S, charge 0, SMILES NC1=NC=NC2=C1N=CN2[C@@H]1O[C@H](CSCC[C@H]([NH3+])C(=O)[O-])[C@@H](O)[C@H]1O
- (24E)-24-ethylidenelophenol (MNXM1132782; metacycM:CPD-24186), C30H50O, charge 0, SMILES C/C=C(\CC[C@@H](C)[C@H]1CC[C@H]2C3=CC[C@H]4[C@H](C)[C@@H](O)CC[C@]4(C)[C@H]3CC[C@]12C)C(C)C
- H(+) (MNXM1; mnx:PROTON), H, charge 1, SMILES [H+]
- S-adenosyl-L-methionine (MNXM1363767; chebi:59789), C15H23N6O5S, charge 1, SMILES C[S+](CC[C@H]([NH3+])C(=O)[O-])C[C@H]1O[C@@H](N2C=NC3=C2N=CN=C3N)[C@H](O)[C@@H]1O
- 24-methylidenelophenol (MNXM1371336; chebi:29107), C29H48O, charge 0, SMILES C=C(CC[C@@H](C)[C@H]1CC[C@H]2C3=CC[C@H]4[C@H](C)[C@@H](O)CC[C@]4(C)[C@H]3CC[C@]12C)C(C)C
EC numbers: 2.1.1.M86

The same reaction in each source database:
- MetaCyc RXN-22199: S-adenosyl-L-methionine + 24-methylidenelophenol => S-adenosyl-L-homocysteine + (24E)-24-ethylidenelophenol + H+
